NCAM2 (neural cell adhesion molecule 2)
Signalling relations curated in SPIKE. Organism: Homo sapiens.

- Interacts with: PRNP (IP) [PMID 16713569]